Olfr933 (MGI:MGI:3030767)
Organism: Mus musculus
Type: Gene Ontology causal activity model

Annotated activities:
- Or8d1b acts causally upstream of or within sensory perception of smell [PMID 14611657]
- Or8d1b acts causally upstream of or within G protein-coupled receptor signaling pathway [PMID 14611657]
- Or8d1b has olfactory receptor activity [PMID 14611657]
Other statements:
- Or8d1b (located in membrane) [PMID 14611657]